Reaction: m-fluoro-L-phenylalanine (MNXM157637) = 3-Fluoro-trans-cinnamate (MNXM166174) + NH4(+) (MNXM729302)
Not balanced or not checked.

The same reaction in each source database:
- SABIO-RK: 3-Fluoro-L-phenylalanine = NH3 + 3-Fluoro-trans-cinnamate

Names: phenylalanine ammonia-lyase
EC numbers: 4.3.1.24 (phenylalanine ammonia-lyase)
Source identifiers: SABIO-RK 11587
MetaNetX MNXR130620
